MNXR144791: dna synthesis reaction

Reaction: 500 diphosphate + 685 ADP + 154.35 DNA + 685 phosphate = 149 dATP + 101 dGTP + 101 dCTP + 149 dTTP + 685 ATP
Not balanced or not checked.
Compounds:
- diphosphate (MNXM11; chebi:33019), HO7P2, charge -3, SMILES [H]OP(=O)([O-])OP(=O)([O-])[O-]
- ADP (MNXM40333; chebi:456216), C10H12N5O10P2, charge -3, SMILES NC1=NC=NC2=C1N=CN2[C@@H]1O[C@H](COP(=O)([O-])OP(=O)([O-])[O-])[C@@H](O)[C@H]1O
- DNA (MNXM634; keggC:C00039), C15H25O13P2*3, charge 0, SMILES [*][C@H]1C[C@H](OP(=O)(O)OC[C@H]2O[C@@H]([*])C[C@@H]2OP(=O)(O)OC[C@H]2O[C@@H]([*])C[C@@H]2O)[C@@H](CO)O1
- phosphate (MNXM9; chebi:43474), HO4P, charge -2, SMILES [H]OP(=O)([O-])[O-]
- dATP (MNXM286; chebi:61404), C10H12N5O12P3, charge -4, SMILES NC1=NC=NC2=C1N=CN2[C@H]1C[C@H](O)[C@@H](COP(=O)([O-])OP(=O)([O-])OP(=O)([O-])[O-])O1
- dGTP (MNXM344; chebi:61429), C10H12N5O13P3, charge -4, SMILES NC1=NC2=C(N=CN2[C@H]2C[C@H](O)[C@@H](COP(=O)([O-])OP(=O)([O-])OP(=O)([O-])[O-])O2)C(=O)N1
- dCTP (MNXM360; chebi:61481), C9H12N3O13P3, charge -4, SMILES NC1=NC(=O)N([C@H]2C[C@H](O)[C@@H](COP(=O)([O-])OP(=O)([O-])OP(=O)([O-])[O-])O2)C=C1
- dTTP (MNXM394; chebi:37568), C10H13N2O14P3, charge -4, SMILES CC1=CN([C@H]2C[C@H](O)[C@@H](COP(=O)([O-])OP(=O)([O-])OP(=O)([O-])[O-])O2)C(=O)NC1=O
- ATP (MNXM3; chebi:30616), C10H12N5O13P3, charge -4, SMILES NC1=NC=NC2=C1N=CN2[C@@H]1O[C@H](COP(=O)([O-])OP(=O)([O-])OP(=O)([O-])[O-])[C@@H](O)[C@H]1O

The same reaction in each source database:
- ModelSEED rxn12360 (dna synthesis reaction; DNA-SYNTH-RXN): 1.37 ATP + 0.298 dATP + 0.202 dGTP + 0.202 dCTP + 0.298 TTP = 1.37 ADP + 1.37 Phosphate + PPi + 0.3087 DNA
